Role of PHLPP in terminating oncogenic signaling pathways
Pleckstrin Homology Domain Leucine-rich Repeat Protein Phosphatase (PHLPP): A New Player in Cell Signaling. Noel A. Warfel, et al. J Biol Chem. 2012 Feb 3;287(6):3610-3616. PMC3281723, F2

Role of PHLPP in terminating oncogenic signaling pathways. PHLPP (red) directly dephosphorylates and inactivates Akt, PKC, and S6K, thus opposing cell survival and proliferation signals, and directly dephosphorylates and activates Mst1, thus promoting pro-apoptotic signals. Indicated are two negative feedback loops: high Akt activity up-regulates PHLPP levels by suppressing GSK-3-dependent degradation, and high S6K activity up-regulates PHLPP expression. Note that targeting the PI3K pathway within these feedback loops will have the consequence of decreasing PHLPP levels, thus promoting prosurvival pathways mediated by PKC and inhibiting pro-apoptotic pathways mediated by Mst1. Protein kinases are shown in green, and tumor suppressors are shown in red (the lipid phosphatase PTEN, which opposes the lipid kinase PI3K, and the protein phosphatase PHLPP, which controls the indicated protein kinases). RTK, receptor tyrosine kinase.

Candidate Homo sapiens genes, from OCR of the figure and alias matching: PTEN, MTOR, MST1
